One subsystem of Recon3D, a genome-scale metabolic model of Homo sapiens, version 3.01: 1146 reactions and 94 genes (part 1 of 8).

- H2O + NAD+ + Pristanal -> 2 H+ + NADH + Pristanic Acid in the cytosol. Aldehyde Dehydrogenase (Pristanal, NAD), encoded by ALDH3A2. PMID 11591435, 8528251.
- ATP + CoA + Pristanic Acid -> AMP + Diphosphate + Pristanoyl Coenzyme A in the cytosol. Fatty-Acid- Coenzyme A Ligase (EC 6.2.1.3), encoded by SLC27A2. PMID 11591435. current models suggest COAL activity occurs on outer peroxisomal membrane NJ
- ATP + CoA + Pristanic Acid <-> AMP + Diphosphate + (2R)-Pristanoyl Coenzyme A in the cytosol. RE3079 (EC 1.14.13.30), no gene assigned. PMID 11356164.
- Acetyl Coenzyme A + L-Carnitine <-> CoA + O-Acetylcarnitine in the endoplasmic reticulum. Carnitine O-Acetyltransferase, Endolasmic Reticulum (EC 2.3.1.7), encoded by CRAT. PMID 11257506, 3759988.
- CoA + O-Acetylcarnitine <-> Acetyl Coenzyme A + L-Carnitine in the mitochondrion. Carnitine O-Aceyltransferase, Mitochondrial (EC 2.3.1.7), encoded by CRAT. PMID 3759988.
- Acetyl Coenzyme A + ATP + Bicarbonate -> H+ + ADP + Orthophosphate + Malonyl Coenzyme A in the mitochondrion. Acetyl Coenzyme A Carboxylase, Beta Isoform (EC 6.4.1.2), encoded by ACACB. PMID 10677481. TDV (9/14/2004)
- H+ + Malonyl Coenzyme A -> CO2 + Acetyl Coenzyme A in the mitochondrion. Malonyl Coenzyme A Decarboxylase, Mitochondrial (EC 4.1.1.9), encoded by MLYCD. PMID 12123667, 12955715. TDV (9/14/2004) added "m" to denote compartmentalization - NCD
- Acetyl Coenzyme A + Octanoyl Coenzyme A (N-C8:0 Coenzyme A) <-> CoA + 3-Oxodecanoyl Coenzyme A in the mitochondrion. Octanoyl Coenzyme A:Acetyl Coenzyme A C-Acyltransferase (EC 2.3.1.16), encoded by (ACAA2 and HADHB) or (HADHB and ACAA1). PMID 1121274, 1679347, 3194209, 6378901, 8241273.
- NAD+ + (S)-3-Hydroxydecanoyl Coenzyme A <-> H+ + NADH + 3-Oxodecanoyl Coenzyme A in the mitochondrion. (S)-Hydroxydecanoyl Coenzyme A:NAD+ Oxidoreductase (EC 1.1.1.35), encoded by HADHA and EHHADH and HADH. PMID 10231530, 10329704, 1550553, 1651711, 7150615, 8188243, 8687463, 9553139.
- Acetyl Coenzyme A + Decanoyl Coenzyme A (N-C10:0 Coenzyme A) <-> CoA + 3-Oxododecanoyl Coenzyme A in the mitochondrion. Decanoyl Coenzyme A:Acetyl Coenzyme A C-Acyltransferase (EC 2.3.1.16), encoded by (ACAA2 and HADHB) or (HADHB and ACAA1). PMID 1121274, 1679347, 3194209, 6378901, 8241273.
- NAD+ + (S)-3-Hydroxydodecanoyl Coenzyme A <-> H+ + NADH + 3-Oxododecanoyl Coenzyme A in the mitochondrion. (S)-3-Hydroxydodecanoyl Coenzyme A:NAD+ Oxidoreductase (EC 1.1.1.35), encoded by HADHA and EHHADH and HADH. PMID 10231530, 10329704, 1550553, 1651711, 7150615, 8188243, 8687463, 9553139.
- CoA + 3-Oxolinoleoyl Coenzyme A <-> Acetyl Coenzyme A + Cis,Cis-Palmito-7,10-Dienoyl Coenzyme A in the mitochondrion. Acetyl Coenzyme A C-Acyltransferase (EC 2.3.1.16), encoded by ACAA2 or HADHB or HADHA. PMID 10407780, 7923814, 9568246, 9920399.
- FAD + Cis,Cis-Palmito-7,10-Dienoyl Coenzyme A <-> FADH2 + Trans,Cis,Cis-2,7,10-Hexadecatrienoyl Coenzyme A in the mitochondrion. RE1517M (EC 1.3.99.13), encoded by ACADL or ACOX1. PMID 10407780, 11356167, 8973539.
- H2O + Trans,Cis,Cis-2,7,10-Hexadecatrienoyl Coenzyme A <-> (3S)-3-Hydroxy-Cis,Cis-Palmito-7,10-Dienoyl Coenzyme A in the mitochondrion. Enoyl Coenzyme A Hydratase (EC 4.2.1.17), encoded by ECHS1 or HADHA or EHHADH or HADHB. PMID 10407780, 7775433, 7923814, 9568246, 9920399.
- NAD+ + (3S)-3-Hydroxy-Cis,Cis-Palmito-7,10-Dienoyl Coenzyme A <-> H+ + NADH + 3-Oxo-Cis,Cis-7,10-Hexadecadienoyl Coenzyme A in the mitochondrion. 3-Hydroxyacyl Coenzyme A Dehydrogenase (EC 1.1.1.35), encoded by HSD17B4 or EHHADH or HADH or HSD17B10. PMID 10407780, 7775433.
- CoA + 3-Oxo-Cis,Cis-7,10-Hexadecadienoyl Coenzyme A <-> Acetyl Coenzyme A + Cis,Cis-Myristo-5,8-Dienoyl Coenzyme A in the mitochondrion. Acetyl Coenzyme A C-Acyltransferase (EC 2.3.1.16), encoded by ACAA2 or HADHB or HADHA. PMID 10407780, 7775433, 7923814, 9568246, 9920399.
- FAD + Cis,Cis-Myristo-5,8-Dienoyl Coenzyme A <-> FADH2 + Trans-2-Cis,Cis-5,8-Tetradecatrienoyl Coenzyme A in the mitochondrion. RE1518M (EC 1.3.99.13), encoded by ACADL or ACOX1. PMID 10407780, 11356167, 8973539.
- H2O + Trans-2-Cis,Cis-5,8-Tetradecatrienoyl Coenzyme A <-> 3(S)-Hydroxy-5Z,8Z-Tetradecadienoyl Coenzyme A in the mitochondrion. Enoyl Coenzyme A Hydratase (EC 4.2.1.17), encoded by ECHS1 or HADHA or EHHADH or HADHB. PMID 10407780, 7923814, 9568246, 9920399.
- NAD+ + 3(S)-Hydroxy-5Z,8Z-Tetradecadienoyl Coenzyme A <-> H+ + NADH + 3-Oxo-Cis,Cis-5,8-Tetradecadienoyl Coenzyme A in the mitochondrion. 3-Hydroxyacyl Coenzyme A Dehydrogenase (EC 1.1.1.35), encoded by HSD17B4 or EHHADH or HADH or HSD17B10. PMID 11451959.
- CoA + 3-Oxo-Cis,Cis-5,8-Tetradecadienoyl Coenzyme A <-> Acetyl Coenzyme A + Cis,Cis-3,6-Dodecadienoyl Coenzyme A in the mitochondrion. Acetyl Coenzyme A C-Acyltransferase (EC 2.3.1.16), encoded by ACAA2 or HADHB or HADHA. PMID 10407780, 7923814, 9568246, 9920399.
- Cis,Cis-3,6-Dodecadienoyl Coenzyme A <-> Trans,Cis-Lauro-2,6-Dienoyl Coenzyme A in the mitochondrion. Dodecenoyl Coenzyme A Isomerase (EC 5.3.3.8), encoded by ECI1 or ECI2 or EHHADH. PMID 10407780.
- H2O + Trans,Cis-Lauro-2,6-Dienoyl Coenzyme A <-> (3S)-3-Hydroxydodec-Cis-6-Enoyl Coenzyme A in the mitochondrion. Enoyl Coenzyme A Hydratase (EC 4.2.1.17), encoded by ECHS1 or HADHA or EHHADH or HADHB. PMID 10407780, 7923814, 9568246, 9920399.
- NAD+ + (3S)-3-Hydroxydodec-Cis-6-Enoyl Coenzyme A <-> H+ + NADH + 3-Oxolaur-6-Cis-Enoyl Coenzyme A in the mitochondrion. 3-Hydroxyacyl Coenzyme A Dehydrogenase (EC 1.1.1.35), encoded by HSD17B4 or EHHADH or HADH or HSD17B10. PMID 11451959.
- CoA + 3-Oxolaur-6-Cis-Enoyl Coenzyme A <-> Acetyl Coenzyme A + 4-Decenoyl Coenzyme A in the mitochondrion. Acetyl Coenzyme A C-Acyltransferase (EC 2.3.1.16), encoded by ACAA2 or HADHB or HADHA. PMID 10407780, 7923814, 9568246, 9920399.
- CoA + 3-Oxopalmitoleoyl Coenzyme A <-> Acetyl Coenzyme A + Cis-Myrist-7-Enoyl Coenzyme A in the mitochondrion. Acetyl Coenzyme A C-Acyltransferase (EC 2.3.1.16), encoded by ACAA2 or HADHB or HADHA. PMID 7923814, 9568246, 9920399.
- FAD + Cis-Myrist-7-Enoyl Coenzyme A <-> FADH2 + Trans,Cis-Myristo-2,7-Dienoyl Coenzyme A in the mitochondrion. RE2914M (EC 1.3.99.3), encoded by ACADM or ACADL or ACADSB or ACOX1. PMID 1047780, 11135616, 8973539.
- H2O + Trans,Cis-Myristo-2,7-Dienoyl Coenzyme A <-> Cis-(3S)-Hydroxytetradec-7-Enoyl Coenzyme A in the mitochondrion. Enoyl Coenzyme A Hydratase (EC 4.2.1.17), encoded by ECHS1 or HADHA or EHHADH or HADHB. PMID 10407780, 7923814, 9568246, 9920399.
- NAD+ + Cis-(3S)-Hydroxytetradec-7-Enoyl Coenzyme A <-> H+ + NADH + 3-Oxomyrist-7-Enoyl Coenzyme A in the mitochondrion. 3-Hydroxyacyl Coenzyme A Dehydrogenase (EC 1.1.1.35), encoded by HADHA or HSD17B4 or EHHADH or HADH or HSD17B10 or HADHB. PMID 11427448, 7923814, 8319713, 9920399.
- CoA + 3-Oxomyrist-7-Enoyl Coenzyme A <-> Acetyl Coenzyme A + Cis-Laur-5-Enoyl Coenzyme A in the mitochondrion. Acetyl Coenzyme A C-Acyltransferase (EC 2.3.1.16), encoded by ACAA2 or HADHB or HADHA. PMID 7923814, 9568246, 9920399.
- FADH2 + Trans,Cis-Dodeca-2,5-Dienoyl Coenzyme A <-> FAD + Cis-Laur-5-Enoyl Coenzyme A in the mitochondrion. RE2915M (EC 1.3.99.3), encoded by ACADM or ACADL or ACADSB or ACOX1. PMID 1047780, 11135616, 8973539.
- CoA + 3-Oxo-Cis-8-Tetradecenoyl Coenzyme A <-> Acetyl Coenzyme A + Cis-6-Dodecenoyl Coenzyme A in the mitochondrion. Acetyl Coenzyme A C-Acyltransferase (EC 2.3.1.16), encoded by ACAA2 or HADHB or HADHA. PMID 10407780, 7775433.
- Oxygen + Cis-6-Dodecenoyl Coenzyme A -> Hydrogen Peroxide + Trans,Cis-Lauro-2,6-Dienoyl Coenzyme A in the mitochondrion. Acyl Coenzyme A Oxidase (EC 1.3.3.6), encoded by ACOX1. PMID 11356164, 7775433.
- CoA + 3-Oxo-4(R),8-Dimethyl-Nonanoyl Coenzyme A <-> Acetyl Coenzyme A + 2(R),6-Dimethyl-Heptanoyl Coenzyme A in the mitochondrion. Acetyl Coenzyme A C-Acyltransferase (EC 2.3.1.16), encoded by ACAA2 or HADHB or HADHA. PMID 10407780, 9469587, 9819701.
- 2(S),6-Dimethyl-Heptanoyl Coenzyme A <-> 2(R),6-Dimethyl-Heptanoyl Coenzyme A in the mitochondrion. Alpha-Methylacyl Coenzyme A Racemase (EC 5.1.99.4), encoded by AMACR. PMID 10407780, 9469587, 9819701.
- CoA + 3-Oxo-4-Methyl-Pentanoyl Coenzyme A <-> Acetyl Coenzyme A + Isobutyryl Coenzyme A in the mitochondrion. Acetyl Coenzyme A C-Acyltransferase (EC 2.3.1.16), encoded by ACAA2 or HADHB or HADHA. PMID 10407780, 9469587, 9819701.
- CoA + 3-Oxo-10(R)-Hydroxy-Octadeca-6E,8E,12Z-Trienoate <-> Acetyl Coenzyme A + 8(R)-Hydroxy-Hexadeca-4E,6E,10Z-Trienoate in the mitochondrion. Acetyl Coenzyme A C-Acyltransferase (EC 2.3.1.16), encoded by ACAA2 or HADHB or HADHA. PMID 11356170.
- Oxygen + 8(R)-Hydroxy-Hexadeca-4E,6E,10Z-Trienoate -> Hydrogen Peroxide + 8(R)-Hydroxy-Hexadeca-2E,4E,6E,10Z-Tetraenoate in the mitochondrion. Acyl Coenzyme A Oxidase (EC 1.3.3.6), encoded by ACOX1. PMID 11356170.
- H+ + NADPH + 8(R)-Hydroxy-Hexadeca-2E,4E,6E,10Z-Tetraenoate <-> NADP+ + 8(R)-Hydroxy-Hexadeca-2E,6E,10Z-Trienoate in the mitochondrion. 2,4-Dienoyl Coenzyme A Reductase (NADPH) (EC 1.3.1.34), encoded by DECR1. PMID 11356170.
- H2O + 8(R)-Hydroxy-Hexadeca-2E,6E,10Z-Trienoate <-> 3(S),8(R)-Dihydroxy-6E,10Z-Hexadecadienoate in the mitochondrion. Enoyl Coenzyme A Hydratase (EC 4.2.1.17), encoded by ECHS1 or HADHA or EHHADH or HADHB. PMID 11356170.
- NAD+ + 3(S),8(R)-Dihydroxy-6E,10Z-Hexadecadienoate <-> H+ + NADH + 3-Oxo-8(R)-Hydroxy-Hexadeca-6E,10Z-Dienoate in the mitochondrion. 3-Hydroxyacyl Coenzyme A Dehydrogenase (EC 1.1.1.35), encoded by HSD17B4 or EHHADH or HADH or HSD17B10. PMID 11356170.
- CoA + 3-Oxo-8(R)-Hydroxy-Hexadeca-6E,10Z-Dienoate <-> Acetyl Coenzyme A + 6(R)-Hydroxy-Tetradeca-4E,8Z-Dienoate in the mitochondrion. Acetyl Coenzyme A C-Acyltransferase (EC 2.3.1.16), encoded by ACAA2 or HADHB or HADHA. PMID 11356170.
- Oxygen + 6(R)-Hydroxy-Tetradeca-4E,8Z-Dienoate -> Hydrogen Peroxide + 6(R)-Hydroxy-Tetradeca-2E,4E,8Z-Trienoate in the mitochondrion. Acyl Coenzyme A Oxidase (EC 1.3.3.6), encoded by ACOX1. PMID 11356170.
- H+ + NADPH + 6(R)-Hydroxy-Tetradeca-2E,4E,8Z-Trienoate <-> NADP+ + 6(R)-Hydroxy-Tetradeca-2E,8Z-Dienoate in the mitochondrion. 2,4-Dienoyl Coenzyme A Reductase (NADPH) (EC 1.3.1.34), encoded by DECR1. PMID 11356170.
- H2O + 6(R)-Hydroxy-Tetradeca-2E,8Z-Dienoate <-> 3(S),6(R)-Dihydroxy-Tetradec-8Z-Enoate in the mitochondrion. Enoyl Coenzyme A Hydratase (EC 4.2.1.17), encoded by ECHS1 or HADHA or EHHADH or HADHB. PMID 11356170.
- NAD+ + 3(S),6(R)-Dihydroxy-Tetradec-8Z-Enoate <-> H+ + NADH + 3-Oxo-6(R)-Hydroxy-Tetradec-8-Cis-Enoate in the mitochondrion. 3-Hydroxyacyl Coenzyme A Dehydrogenase (EC 1.1.1.35), encoded by HSD17B4 or EHHADH or HADH or HSD17B10. PMID 11356170.
- CoA + 3-Oxo-6(R)-Hydroxy-Tetradec-8-Cis-Enoate <-> Acetyl Coenzyme A + 4(R)-Hydroxy-Dodec-6Z-Enoate in the mitochondrion. Acetyl Coenzyme A C-Acyltransferase (EC 2.3.1.16), encoded by ACAA2 or HADHB or HADHA. PMID 11356170.
- CoA + 3-Oxo-8(S)-Hydroxy-Hexadeca-6E,10Z-Dienoate <-> Acetyl Coenzyme A + 6(S)-Hydroxy-Tetradeca-4E,8Z-Dienoate in the mitochondrion. Acetyl Coenzyme A C-Acyltransferase (EC 2.3.1.16), encoded by ACAA2 or HADHB or HADHA. PMID 11356170.
- Oxygen + 6(S)-Hydroxy-Tetradeca-4E,8Z-Dienoate -> Hydrogen Peroxide + 6(S)-Hydroxy-Tetradeca-2E,4E,8Z-Trienoate in the mitochondrion. Acyl Coenzyme A Oxidase (EC 1.3.3.6), encoded by ACOX1. PMID 11356170.
- H+ + NADPH + 6(S)-Hydroxy-Tetradeca-2E,4E,8Z-Trienoate <-> NADP+ + 6(S)-Hydroxy-Tetradeca-2E,8Z-Dienoate in the mitochondrion. 2,4-Dienoyl Coenzyme A Reductase (NADPH) (EC 1.3.1.34), encoded by DECR1. PMID 11356170.
- H2O + 6(S)-Hydroxy-Tetradeca-2E,8Z-Dienoate <-> 3(S),6(S)-Dihydroxy-Tetradec-8Z-Enoate in the mitochondrion. Enoyl Coenzyme A Hydratase (EC 4.2.1.17), encoded by ECHS1 or HADHA or EHHADH or HADHB. PMID 11356170.
- NAD+ + 3(S),6(S)-Dihydroxy-Tetradec-8Z-Enoate <-> H+ + NADH + 3-Oxo-6(S)-Hydroxy-Tetradec-8Z-Enoate in the mitochondrion. 3-Hydroxyacyl Coenzyme A Dehydrogenase (EC 1.1.1.35), encoded by HSD17B4 or EHHADH or HADH or HSD17B10. PMID 11356170.
- CoA + 3-Oxo-6(S)-Hydroxy-Tetradec-8Z-Enoate <-> Acetyl Coenzyme A + 4(S)-Hydroxy-Dodec-6Z-Enoate in the mitochondrion. Acetyl Coenzyme A C-Acyltransferase (EC 2.3.1.16), encoded by ACAA2 or HADHB or HADHA. PMID 11356170.
- CoA + 3-Oxo-10(S)-Hydroxy-Octadeca-6E,8E,12Z-Trienoate <-> Acetyl Coenzyme A + 8(S)-Hydroxy-Hexadeca-4E,6E-10Z-Trienoate in the mitochondrion. Acetyl Coenzyme A C-Acyltransferase (EC 2.3.1.16), encoded by ACAA2 or HADHB or HADHA. PMID 11356170.
- Oxygen + 8(S)-Hydroxy-Hexadeca-4E,6E-10Z-Trienoate -> Hydrogen Peroxide + 8(S)-Hydroxy-Hexadeca-2E,4E,6E,10Z-Tetraenoate in the mitochondrion. Acyl Coenzyme A Oxidase (EC 1.3.3.6), encoded by ACOX1. PMID 11356170.
- H+ + NADPH + 8(S)-Hydroxy-Hexadeca-2E,4E,6E,10Z-Tetraenoate <-> NADP+ + 8(S)-Hydroxy-Hexadeca-2E,6E,10Z-Trienoate in the mitochondrion. 2,4-Dienoyl Coenzyme A Reductase (NADPH) (EC 1.3.1.34), encoded by DECR1. PMID 11356170.
- H2O + 8(S)-Hydroxy-Hexadeca-2E,6E,10Z-Trienoate <-> 3(S),8(S)-Dihydroxy-6E,10Z-Hexadecadienoate in the mitochondrion. Enoyl Coenzyme A Hydratase (EC 4.2.1.17), encoded by ECHS1 or HADHA or EHHADH or HADHB. PMID 11356170.
- NAD+ + 3(S),8(S)-Dihydroxy-6E,10Z-Hexadecadienoate <-> H+ + NADH + 3-Oxo-8(S)-Hydroxy-Hexadeca-6E,10Z-Dienoate in the mitochondrion. 3-Hydroxyacyl Coenzyme A Dehydrogenase (EC 1.1.1.35), encoded by HSD17B4 or EHHADH or HADH or HSD17B10. PMID 11356170.
- Oxygen + 4-Decenoyl Coenzyme A -> Hydrogen Peroxide + 2,4-Decadienoyl Coenzyme A in the mitochondrion. Acyl Coenzyme A Oxidase (EC 1.3.3.6), encoded by ACOX1. PMID 11356164, 7775433.
- H+ + NADPH + 2,4-Decadienoyl Coenzyme A -> NADP+ + 3-Decenoyl Coenzyme A in the mitochondrion. Reduction (C10:2->C10:1), Mitochondrial, encoded by DECR1. PMID 7818482. 2,4-dienoyl coA reductase catalyzes this reaction in mitochondria.
- Trans-Dec-2-Enoyl Coenzyme A <-> 3-Decenoyl Coenzyme A in the mitochondrion. Dodecenoyl Coenzyme A Isomerase (EC 5.3.3.8), encoded by ECI1 or ECI2 or EHHADH. PMID 11356164, 7775433.
- 3-Decenoyl Coenzyme A -> Trans-Dec-2-Enoyl Coenzyme A in the mitochondrion. Isomerization (C10:1), Mitochondrial, encoded by ECI1. delta3-cis->delta 2-trans isomerase
- (S)-3-Hydroxydecanoyl Coenzyme A <-> H2O + Trans-Dec-2-Enoyl Coenzyme A in the mitochondrion. (S)-Hydroxydecanoyl Coenzyme A Hydro-Lyase (EC 4.2.1.17), encoded by HADHA and EHHADH and ECHS1. PMID 8012501, 8188243.
- NADP+ + Decanoyl Coenzyme A (N-C10:0 Coenzyme A) <-> H+ + NADPH + Trans-Dec-2-Enoyl Coenzyme A in the mitochondrion. Trans-Dec-2-Enoyl Coenzyme A Reductase (EC 1.3.1.38), encoded by PECR or MECR. PMID 12654921.
- H2O + NAD+ + CoA + Trans-Dec-2-Enoyl Coenzyme A -> H+ + NADH + Acetyl Coenzyme A + Octanoyl Coenzyme A (N-C8:0 Coenzyme A) in the mitochondrion. Fatty Acid Beta Oxidation (C10:1->C8), Mitochondrial, encoded by ECHS1 and HADH and ACAA2. PMID 20195903, 20490924.
- 3 H2O + 3 NAD+ + 3 CoA + 3 FAD + Octanoyl Coenzyme A (N-C8:0 Coenzyme A) -> 3 H+ + 3 NADH + 4 Acetyl Coenzyme A + 3 FADH2 in the mitochondrion. Beta Oxidation of Med/Long Chain Fatty Acid (EC 1.3.99.3), encoded by ACADS or ACADM. PMID 2565344, 3035565. TDV (9/7/2004) Other enzymes: 1.3.3.6, 4.2.1.74, 4.2.1.17, 1.1.1.35, 1.1.1.211
- NADP+ + Octanoyl Coenzyme A (N-C8:0 Coenzyme A) <-> H+ + NADPH + (2E)-Octenoyl Coenzyme A in the mitochondrion. Trans-Oct-2-Enoyl Coenzyme A Reductase (EC 1.3.1.38), encoded by PECR or MECR. PMID 12654921.
- H2O + (2E)-Octenoyl Coenzyme A -> 3S-Hydroxy-Octanoyl Coenzyme A in the mitochondrion. (S)-Hydroxyoctanoyl Coenzyme A Hydro-Lyase (EC 4.2.1.17), encoded by HADHA and EHHADH and ECHS1. PMID 8012501, 8188243.
- NAD+ + 3S-Hydroxy-Octanoyl Coenzyme A -> H+ + NADH + 3-Oxo-Octanoyl Coenzyme A in the mitochondrion. (S)-Hydroxyoctanoyl Coenzyme A:NAD+ Oxidoreductase (EC 1.1.1.211), encoded by HADHA and EHHADH and HADH. PMID 10231530, 10329704, 1550553, 1651711, 7150615, 8188243, 8687463, 9553139.
- CoA + 3-Oxo-Octanoyl Coenzyme A -> Acetyl Coenzyme A + Hexanoyl Coenzyme A (N-C6:0Coenzyme A) in the mitochondrion. Hexanoyl Coenzyme A:Acetyl Coenzyme A C-Acyltransferase (EC 2.3.1.16), encoded by (ACAA2 and HADHB) or (HADHB and ACAA1). PMID 1121274, 1679347, 3194209, 6378901, 8241273.
- H+ + NADPH + Trans-Hex-2-Enoyl Coenzyme A <-> NADP+ + Hexanoyl Coenzyme A (N-C6:0Coenzyme A) in the mitochondrion. Trans-Hex-2-Enoyl Coenzyme A Reductase (EC 1.3.1.38), encoded by PECR or MECR. PMID 12654921.
- Ubiquinone-10 + Hexanoyl Coenzyme A (N-C6:0Coenzyme A) -> Ubiquinol-10 + Trans-Hex-2-Enoyl Coenzyme A in the mitochondrion. Acyl-CoA Oxidase (EC 1.3.3.6), encoded by ACOX3 or ACOX1. PMID 17603022, 1774065, 3597357, 6240978, 7876265.
- H2O + Trans-Hex-2-Enoyl Coenzyme A -> 3S-Hydroxy-Hexanoyl Coenzyme A in the mitochondrion. (S)-Hydroxyhexanoyl Coenzyme A Hydro-Lyase (EC 4.2.1.17), encoded by HADHA and EHHADH and ECHS1. PMID 8012501, 8188243.
- NAD+ + 3S-Hydroxy-Hexanoyl Coenzyme A -> H+ + NADH + 3-Oxo-Hexanoyl Coenzyme A in the mitochondrion. (S)-Hydroxyhexanoyl Coenzyme A:NAD+ Oxidoreductase (EC 1.1.1.35), encoded by HADHA and EHHADH and HADH. PMID 10231530, 10329704, 1550553, 1651711, 7150615, 8188243, 8687463, 9553139.
- CoA + 3-Oxo-Hexanoyl Coenzyme A -> Acetyl Coenzyme A + Butanoyl Coenzyme A in the mitochondrion. Acetyl Coenzyme A:Acetyl Coenzyme A C-Acetyltransferase (EC 2.3.1.16), encoded by (ACAA2 and HADHB) or (HADHB and ACAA1). PMID 10806397, 1121274, 1679347, 1735445, 1979337, 2048733, 3194209, 6378901, 8241273.
- Butanoyl Coenzyme A [mitochondrion] + L-Carnitine [cytosol] <-> L-Carnitine [mitochondrion] + Butanoyl Coenzyme A [cytosol]. Facilitated Diffusion, no gene assigned. PMID 14598172, 6361812, 8132483.
- L-Carnitine + Butanoyl Coenzyme A <-> CoA + Butyryl Carnitine in the cytosol. Production of Butyrylcarnitine, encoded by CPT1A or CPT1B or CPT1C. PMID 20591710, 18175080.
- Butyryl Carnitine [cytosol] -> Butyryl Carnitine [extracellular space]. Transport of Butyryl Carnitine into the Extra Cellular Space, no gene assigned. elevated in SCAD, multiple coA dehydrogenase deficiency, GA-2, ethyl malonic encephalopathy, isobutyryl coa dehydrogenase deficiency, beta keto thiolase deficiency and formimino glutamic aciduria.
- CO2 + Butanoyl Coenzyme A -> H+ + Ethylmalonyl Coenzyme A in the cytosol. Formation of Ethylmalonyl Coa, no gene assigned. PMID 500826, 8283379, 22133302, 8725270. Ethylmalonic acid, adipic acid, and hexanoylglycine are metabolically interrelated and must be considered as one group distinct from the other metabolites for the following reasons. Therefore, the carboxylation of butyryl-CoA is actually the only major mechanism for ethylmalonate synthesis.
- H2O + Ethylmalonyl Coenzyme A -> H+ + CoA + Ethylmalonic Acid in the cytosol. Formation of Ethylmalonic Acid, no gene assigned. PMID 500826, 8283379, 22133302, 8725270. Ethylmalonic acid, adipic acid, and hexanoylglycine are metabolically interrelated and must be considered as one group distinct from the other metabolites for the following reasons. Therefore, the carboxylation of butyryl-CoA is actually the only major mechanism for ethylmalonate synthesis.
- Ethylmalonyl Coenzyme A -> Methyl-Succinyl Coenzyme A in the cytosol. Formation of Methyl-Succinyl Coa (EC 1.1.1.27), no gene assigned. PMID 8799296, 2094705. Three new metabolites of medium-chain fatty acid oxidation, 3-, 6- and 7-hydroxyoctanoyl beta-D-glucuronide, were identified in the urine of six infants who were fed a diet enriched in medium-chain triglycerides (MCT). Glucuronides were extracted from the urine by organic solvent extraction with ethyl acetate and by solid-phase extraction on Sep-Pak C18 cartridges. The compounds of interest were also purified from the organic solvent extract by preparative one-dimensional thin-layer chromatography. Cleavage of the glucuronides was achieved by either alkaline hydrolysis or enzymatic hydrolysis 
- H2O + Methyl-Succinyl Coenzyme A -> H+ + CoA + Methyl-Succinate in the cytosol. Formation of Methyl-Succinate, no gene assigned. PMID 8799296, 2094705. Three new metabolites of medium-chain fatty acid oxidation, 3-, 6- and 7-hydroxyoctanoyl beta-D-glucuronide, were identified in the urine of six infants who were fed a diet enriched in medium-chain triglycerides (MCT). Glucuronides were extracted from the urine by organic solvent extraction with ethyl acetate and by solid-phase extraction on Sep-Pak C18 cartridges. The compounds of interest were also purified from the organic solvent extract by preparative one-dimensional thin-layer chromatography. Cleavage of the glucuronides was achieved by either alkaline hydrolysis or enzymatic hydrolysis 
- CoA + Ocosatetraenoylcarnitine <-> Adrenoyl Coenzyme A + L-Carnitine in the mitochondrion. Carnitine Transferase (EC 2.3.1.21), encoded by CPT2.
- H2O + NAD+ + CoA + FAD + Adrenoyl Coenzyme A -> H+ + NADH + Acetyl Coenzyme A + FADH2 + Arachidonoyl Coenzyme A in the mitochondrion. Beta Oxidation of Long Chain Fatty Acid (EC 4.2.1.74), encoded by ACADM or ACADS. _1 round beta ox peroxisomal (very long chain FA) c22:4,n-6 -> c20:4, n-6 - final '6' in abbreviation indicates omega6 FA 4 step FAO lumped for 2 rounds  also includes EC 1.1.1.35, 1.1.1.211, 1.3.3.6, 4.2.1.17, 4.2.1.74 NJ
- CoA + C20:4 Carnitine <-> L-Carnitine + Arachidonoyl Coenzyme A in the mitochondrion. Arachidonic Acid Transport into the Mitochondria (EC 2.3.1.21), encoded by CPT2. PMID 1528846, 1988962. TDV C20:4 transport
- 9 H2O + 9 NAD+ + 9 CoA + 5 FAD + Arachidonoyl Coenzyme A -> 9 H+ + 9 NADH + 10 Acetyl Coenzyme A + 5 FADH2 in the mitochondrion. Beta Oxidation of Long Chain Fatty Acid (EC 1.3.99.3), encoded by ACADS or ACADS or ACADM or ACADM. PMID 2565344, 3035565. TV Other enzymes: 1.3.3.6, 4.2.1.74, 4.2.1.17, 1.1.1.35, 1.1.1.211
- Oxygen + Arachidonoyl Coenzyme A -> Hydrogen Peroxide + 2-Trans-Cis,Cis,Cis,Cis-4,8,11,14-Eicosapentaenoyl Coenzyme A in the mitochondrion. Acyl Coenzyme A Oxidase (EC 1.3.3.6), encoded by ACOX1. PMID 10407780, 7775433.
- 2-Trans-Cis,Cis,Cis,Cis-4,8,11,14-Eicosapentaenoyl Coenzyme A <-> Trans-3-Cis-5,8,11,14-Eicosapentaenoyl Coenzyme A in the mitochondrion. Dodecenoyl Coenzyme A Isomerase (EC 5.3.3.8), encoded by ECI1 or ECI2 or EHHADH or ECH1. PMID 10407780, 7775433.
- CoA + Eicosanoylcarnitine <-> L-Carnitine + Arachidoyl Coenzyme A in the mitochondrion. Carnitine Transferase (EC 1.1.1.21), encoded by CPT2.
- H2O + NAD+ + CoA + FAD + Arachidoyl Coenzyme A -> H+ + NADH + Acetyl Coenzyme A + FADH2 + Stearoyl Coenzyme A (N-C18:0 Coenzyme A) in the mitochondrion. Beta Oxidation of Long Chain Fatty Acid (EC 4.2.1.74), encoded by ACADS or ACADM. c20:0 -> c18:0 4 step FAO lumped also includes EC 1.1.1.35, 1.1.1.211, 1.3.3.6, 4.2.1.17, 4.2.1.74 NJ
- CoA + O-Octadecanoyl-R-Carnitine <-> L-Carnitine + Stearoyl Coenzyme A (N-C18:0 Coenzyme A) in the mitochondrion. Carnitine O-Stearoyl Transferase (EC 2.3.1.21), encoded by CPT2. PMID 1528846, 1988962.
- CoA + L-Palmitoylcarnitine <-> L-Carnitine + Palmitoyl Coenzyme A (N-C16:0 Coenzyme A) in the mitochondrion. C160 Transport into the Mitochondria (EC 2.3.1.21), encoded by CPT2 or CPT1A. PMID 1528846, 1988962.
- CoA + Palmitoleoyl-Carnitine <-> L-Carnitine + Palmitoleyl Coenzyme A in the mitochondrion. Transport of Hexadecenoyl Coenzyme A into Mitochondrial Matrix (EC 2.3.1.21), encoded by CPT2.
- CoA + Trans-Hexadec-2-Enoyl Carnitine <-> L-Carnitine + Trans-Hexadec-2-Enoyl Coenzyme A in the mitochondrion. C161 Transport into the Mitochondria (EC 2.3.1.21), encoded by CPT2.
- CoA + L-Oleoylcarnitine <-> L-Carnitine + Octadecenoyl Coenzyme A (N-C18:1 Coenzyme A) in the mitochondrion. Transport of Octadecenoyl Coenzyme A into Mitochondrial Matrix (EC 2.3.1.21), encoded by CPT2. PMID 1528846, 1988962.
- CoA + Docosahexaenoylcarnitine <-> L-Carnitine + Cervonyl Coenzyme A in the mitochondrion. C226 Transport into the Mitochondria, encoded by CPT2. PMID 11274214, 1528846, 1988962.
- 10 H2O + 10 NAD+ + 10 CoA + 4 FAD + Cervonyl Coenzyme A -> 10 H+ + 10 NADH + 11 Acetyl Coenzyme A + 4 FADH2 in the mitochondrion. Beta Oxidation of Long Chain Fatty Acid (EC 1.3.99.3), encoded by ACADS or ACADM. PMID 2565344, 3035565. TV Other enzymes: 1.3.3.6, 4.2.1.74, 4.2.1.17, 1.1.1.35, 1.1.1.211
- H2O + NAD+ + CoA + Cervonyl Coenzyme A -> H+ + NADH + Acetyl Coenzyme A + Eicosa-5,8,11,14,17-All-Cis-Pentaenoyl Coenzyme A in the mitochondrion. Beta Oxidation of Long Chain Fatty Acid (EC 4.2.1.74), encoded by ACADS or ACADM. PMID 2565344, 3035565. _1 round of beta-oxidation, loses degree of desat, so no fad peroxisomal (very long chain FA) c22:6,n-3 -> c20:5, n-3 4 step FAO lumped also includes EC 1.1.1.35, 1.1.1.211, 1.3.3.6, 4.2.1.17, 4.2.1.74 NJ
- H2O + NAD+ + CoA + Eicosa-5,8,11,14,17-All-Cis-Pentaenoyl Coenzyme A -> H+ + NADH + Acetyl Coenzyme A + Stearidonoyl Coenzyme A in the mitochondrion. Beta Oxidation of Fatty Acid (EC 4.2.1.74), encoded by ACADM or ACADS. _1 round beta ox, 1 degree loss of sat -> no fad oxidation peroxisomal (very long chain FA) c20:5,n-3 -> c18:4, n-3 - final '3' in abbreviation indicates omega3 FA 4 step FAO lumped for 2 rounds  also includes EC 1.1.1.35, 1.1.1.211, 1.3.3.6, 4.2.1.17, 4.2.1.74 NJ
- 5 H2O + 5 NAD+ + 5 CoA + FAD + Stearidonoyl Coenzyme A -> 5 H+ + 5 NADH + 5 Acetyl Coenzyme A + FADH2 + Octanoyl Coenzyme A (N-C8:0 Coenzyme A) in the mitochondrion. Beta Oxidation of Fatty Acid (EC 4.2.1.74), encoded by ACADM or ACADS. _5 rounds of beta ox, 4 degrees loss of saturation -> only 1 fad oxidized to fadh2 peroxisomal (very long chain FA) c18:4,n-6 -> c8:0, 4 step FAO lumped for 2 rounds  also includes EC 1.1.1.35, 1.1.1.211, 1.3.3.6, 4.2.1.17, 4.2.1.74 NJ
- CoA + Octanoyl Carnitine <-> L-Carnitine + Octanoyl Coenzyme A (N-C8:0 Coenzyme A) in the mitochondrion. Octanoyl Coenzyme A:L-Carnitine O-Octanoyltransferase (EC 2.3.1.137), encoded by CROT. PMID 1735445, 1988962, 2355017, 6361812, 7892212.
- CoA + 7Z,10Z,13Z,16Z,19Z-Docosapentaenoylcarnitine <-> L-Carnitine + Docosa-7,10,13,16,19-All-Cis-Pentaenoyl Coenzyme A in the mitochondrion. Carnitine Transferase, encoded by CPT2.
- 10 H2O + 10 NAD+ + 10 CoA + 5 FAD + Docosa-7,10,13,16,19-All-Cis-Pentaenoyl Coenzyme A -> 10 H+ + 10 NADH + 11 Acetyl Coenzyme A + 5 FADH2 in the mitochondrion. Enoyl Coenzyme A Hydratase (EC 4.2.1.17, 1.1.1.35, 1.1.1.211, 1.3.8.7, 1.3.8.8, 1.3.8.9, 2.3.1.16), encoded by ACAA1 or HSD17B10 or ACADVL or HADHA or ACADL or ACADM or ECHS1 or HADHB or HADH or ACAA2 or ACAD9.
- CoA + O-Propanoylcarnitine <-> Propanoyl Coenzyme A + L-Carnitine in the mitochondrion. Carnitine O-Aceyltransferase, Mitochondrial (EC 2.3.1.7), encoded by CRAT. PMID 11257506, 3759988.
- CoA + 4Z,7Z,10Z,13Z,16Z-Docosapentaenoylcarnitine <-> L-Carnitine + (4Z,7Z,10Z,13Z,16Z)-Docosapentaenoyl Coenzyme A in the mitochondrion. Carnitine Transferase (EC 2.7.1.74), encoded by CPT2.
- CoA + 8Z,11Z,14Z-Eicosatrienoylcarnitine <-> L-Carnitine + Dihomo-Gamma-Linolenyl Coenzyme A in the mitochondrion. Carnitine Transferase, encoded by CPT2.
- CoA + 2,6 Dimethylheptanoyl Carnitine <-> L-Carnitine + 2,6 Dimethylheptanoyl Coenzyme A in the mitochondrion. 2, 6 Dimethylheptanoly Coenzyme A Carnitine Transferase, no gene assigned. PMID 9819701. made reversible since Keq ~ 0.6. dmhptcoa is  a special case because its biochemical fate has not be elucidated. NJ
- CoA + 4,8-Dimethylnonanoyl Carnitine <-> L-Carnitine + 4,8 Dimethylnonanoyl Coenzyme A in the mitochondrion. Dmnoncrncpt2, no gene assigned. PMID 9299016, 9819701.
- CoA + 8Z,11Z,14Z,17Z-Eicosatetraenoylcarnitine <-> L-Carnitine + (8Z,11Z,14Z,17Z)-Eicosatetraenoyl Coenzyme A in the mitochondrion. Carnitine Transferase (EC 4.2.1.17), encoded by CPT2.
- CoA + Elaidic carnitine <-> L-Carnitine + (2E)-Octadecenoyl Coenzyme A in the mitochondrion. Carnitine Transferase (EC 2.6.1.1), encoded by CPT2.
- CoA + Hexacosanoylcarnitine <-> L-Carnitine + Hexacosanoyl Coenzyme A in the mitochondrion. Carnitine Transferase, encoded by CPT2.
- CoA + Heptadecanoylcarnitine <-> L-Carnitine + Heptadecanoyl Coenzyme A in the mitochondrion. Carnitine Fatty-Acyl Transferase (EC 4.3.1.8), encoded by CPT2. PMID 11274214, 1528846, 1988962.
- CoA + Tetracosanoylcarnitine <-> L-Carnitine + Tetracosanoyl Coenzyme A in the mitochondrion. Transport into the Mitochondria (Carnitine), encoded by CPT2.
- CoA + 6Z,9Z-Octadecadienoylcarnitine <-> L-Carnitine + (6Z,9Z)-Octadecadienoyl Coenzyme A in the mitochondrion. Carnitine Transferase, encoded by CPT2.
- CoA + Linoleyl Carnitine <-> L-Carnitine + Linoleic Coenzyme A in the mitochondrion. Carnitine Transferase, encoded by CPT2.
- CoA + Alpha-Linolenyl Carnitine <-> L-Carnitine + Alpha-Linolenoyl Coenzyme A in the mitochondrion. Carnitine Transferase, encoded by CPT2.
- CoA + Gamma-Linolenoylcarnitine <-> L-Carnitine + Gamma-Linolenoyl Coenzyme A in the mitochondrion. Carnitine Transferase (EC 2.3.1.21), encoded by CPT2.
- CoA + 15Z-Tetracosenoylcarnitine <-> L-Carnitine + Cis-15-Tetracosenoyl Coenzyme A in the mitochondrion. Carnitine Transferase (EC 2.1.1.28), encoded by CPT2.
- CoA + Pentadecanoylcarnitine <-> L-Carnitine + Pentadecanoyl Coenzyme A in the mitochondrion. Pentadecanoate Transport into the Mitochondria, encoded by CPT2. PMID 11274214, 1528846, 1988962.
- CoA + R Total 2 Carnitine <-> L-Carnitine + R Total 2 Coenzyme A in the mitochondrion. R Group Transport into the Mitochondria (EC 1.7.14.1), encoded by CPT2. PMID 11274214, 1528846, 1988962.
- CoA + R Total 3 Carnitine <-> L-Carnitine + R Total 3 Coenzyme A in the mitochondrion. R Group Transport into the Mitochondria (EC 5.1.3.1), encoded by CPT2. PMID 11274214, 1528846, 1988962.
- CoA + R Total Carnitine <-> L-Carnitine + R Total Coenzyme A in the mitochondrion. R Group Transport into the Mitochondria, encoded by CPT2. PMID 11274214, 1528846, 1988962.
- CoA + 6Z,9Z,12Z,15Z-Octadecatetraenoylcarnitine <-> L-Carnitine + Stearidonoyl Coenzyme A in the mitochondrion. Carnitine Transferase (EC 2.4.99.7), encoded by CPT2.
- CoA + 9Z,12Z,15Z,18Z,21Z-Tetracosapentaenoylcarnitine <-> L-Carnitine + (9Z,12Z,15Z,18Z,21Z)-Tetracosapentaenoyl Coenzyme A in the mitochondrion. Carnitine Transferase, encoded by CPT2.
- CoA + 6Z,9Z,12Z,15Z,18Z-Tetracosapentaenoylcarnitine <-> L-Carnitine + Tetracosa-6,9,12,15,18-All-Cis-Pentaenoyl Coenzyme A in the mitochondrion. Carnitine Transferase, encoded by CPT2.
- CoA + 9Z,12Z,15Z,18Z-Tetracosatetraenoylcarnitine <-> L-Carnitine + (9Z,12Z,15Z,18Z)-Tetracosatetraenoyl Coenzyme A in the mitochondrion. Carnitine Transferase (EC 3.6.1.15), encoded by CPT2.
- CoA + 5Z,8Z,11Z,14Z,17Z-Eicosapentaenoylcarnitine <-> L-Carnitine + Eicosa-5,8,11,14,17-All-Cis-Pentaenoyl Coenzyme A in the mitochondrion. Carnitine Transferase, encoded by CPT2.
- CoA + Tetradecenoylcarnitine(5) <-> L-Carnitine + Myristoyl Coenzyme A in the mitochondrion. Carnitine Transferase, encoded by CPT2.
- H+ + Malonyl Coenzyme A + L-Carnitine <-> CoA + Malonyl-Carnitin in the mitochondrion. Palmitoyl Coenzyme A:L-Carnitine O-Palmitoyltransferase (EC 2.3.1.21), encoded by CPT1A and CPT2. PMID 1735445, 1988962, 2355017, 6361812, 7892212.
- L-Carnitine + Palmitoleyl Coenzyme A <-> CoA + Palmitoleoyl-Carnitine in the mitochondrion. Palmitoyl Coenzyme A:L-Carnitine O-Palmitoyltransferase (EC 2.3.1.21), encoded by CPT1A and CPT2. PMID 1735445, 1988962, 2355017, 6361812, 7892212.
- Palmitoleoyl-Carnitine [cytosol] <-> Palmitoleoyl-Carnitine [mitochondrion]. C161 Transport into the Mitochondria, encoded by SLC25A20.
- Propanoyl Coenzyme A [cytosol] + L-Carnitine [mitochondrion] <-> Propanoyl Coenzyme A [mitochondrion] + L-Carnitine [cytosol]. Active Transport, no gene assigned. PMID 12133002, 4475632, 5810070.
- Adrenoyl Coenzyme A + L-Carnitine <-> CoA + Ocosatetraenoylcarnitine in the cytosol. Carnitine O-Palmitoyltransferase (EC 2.3.1.21), encoded by CPT1B or CPT1B or CPT1B or CPT1C or CPT1A or CPT1B.
- Ocosatetraenoylcarnitine [cytosol] <-> Ocosatetraenoylcarnitine [mitochondrion]. Transport into the Mitochondria (Carnitine), encoded by SLC25A20 or SLC25A20.
- L-Carnitine + Arachidoyl Coenzyme A <-> CoA + Eicosanoylcarnitine in the cytosol. Carnitine Transferase (EC 2.3.1.21), encoded by CPT1B or CPT1A or CPT1B or CPT1B or CPT1B or CPT1C.
- Eicosanoylcarnitine [cytosol] <-> Eicosanoylcarnitine [mitochondrion]. Transport into the Mitochondria (Carnitine), encoded by SLC25A20.
- L-Carnitine + Palmitoyl Coenzyme A (N-C16:0 Coenzyme A) <-> CoA + L-Palmitoylcarnitine in the cytosol. Production of Palmitoylcarnitine (EC 2.3.1.21), encoded by CPT1C or CPT1B or CPT1A or CPT1B or CPT1B. PMID 1988962.
- L-Palmitoylcarnitine [cytosol] <-> L-Palmitoylcarnitine [mitochondrion]. C160 Transport into the Mitochondria, encoded by SLC25A20. PMID 14598172.
- CoA + L-Palmitoylcarnitine <-> L-Carnitine + Palmitoyl Coenzyme A (N-C16:0 Coenzyme A) in the cytosol. C160 Reverse (EC 2.3.1.21), no gene assigned. PMID 21749716. taken from RBC model
- L-Carnitine + Palmitoleyl Coenzyme A <-> CoA + Palmitoleoyl-Carnitine in the cytosol. Production of Palmitoleoylcarnitine (EC 2.3.1.21), encoded by CPT1B or CPT1B or CPT1B or CPT1C or CPT1A or CPT1B.
- L-Carnitine + Trans-Hexadec-2-Enoyl Coenzyme A <-> CoA + Trans-Hexadec-2-Enoyl Carnitine in the cytosol. Carnitine O-Palmitoyltransferase (EC 2.3.1.21), encoded by CPT1C or CPT1B or CPT1B or CPT1B or CPT1A or CPT1B.
- Trans-Hexadec-2-Enoyl Carnitine [cytosol] <-> Trans-Hexadec-2-Enoyl Carnitine [mitochondrion]. C161 Transport into the Mitochondria, encoded by SLC25A20.
- L-Carnitine + 7Z-Hexadecenoyl Coenzyme A <-> CoA + Trans-Hexadec-2-Enoyl Carnitine in the cytosol. Carnitine O-Palmitoyltransferase (EC 2.3.1.21), encoded by CPT1A or CPT1C or CPT1B.
- L-Carnitine + Stearoyl Coenzyme A (N-C18:0 Coenzyme A) <-> CoA + O-Octadecanoyl-R-Carnitine in the cytosol. Production of Stearoylcarnitine (EC 2.3.1.21), encoded by CPT1B or CPT1B or CPT1C or CPT1B or CPT1A or CPT1B. PMID 1988962. TV (see C160CRN)
- O-Octadecanoyl-R-Carnitine [cytosol] <-> O-Octadecanoyl-R-Carnitine [mitochondrion]. C180 Transport into the Mitochondria, encoded by SLC25A20. PMID 14598172.
- L-Carnitine + Octadecenoyl Coenzyme A (N-C18:1 Coenzyme A) <-> CoA + L-Oleoylcarnitine in the cytosol. Transport of Octadecenoyl Coenzyme A into Mitochondrial Matrix (EC 2.3.1.21), encoded by CPT1C or CPT1B or CPT1A or CPT1B or CPT1B or CPT1B. PMID 1988962.
- L-Oleoylcarnitine [cytosol] <-> L-Oleoylcarnitine [mitochondrion]. C181 Transport into the Mitochondria, encoded by SLC25A20. PMID 14598172.
- CoA + L-Oleoylcarnitine <-> L-Carnitine + Octadecenoyl Coenzyme A (N-C18:1 Coenzyme A) in the cytosol. Carnitine Octadecenoyl Transferase, no gene assigned. PMID 21749716. taken from RBC model
- L-Carnitine + Arachidonoyl Coenzyme A <-> CoA + C20:4 Carnitine in the cytosol. Carnitine C20:4 Transferase (EC 2.3.1.21), encoded by CPT1A or CPT1B or CPT1B or CPT1B or CPT1B or CPT1C. PMID 1988962.
- C20:4 Carnitine [cytosol] <-> C20:4 Carnitine [mitochondrion]. Arachidonic Acid Transport into the Mitochondria, encoded by SLC25A20. PMID 14598172. TDV C20:4 transport
- L-Carnitine + Cervonyl Coenzyme A <-> CoA + Docosahexaenoylcarnitine in the cytosol. Carnitine C22:6 Transferase (EC 2.3.1.21), encoded by CPT1C or CPT1B or CPT1A or CPT1B or CPT1B or CPT1B. PMID 1988962.
- Docosahexaenoylcarnitine [cytosol] <-> Docosahexaenoylcarnitine [mitochondrion]. C226 Transport into the Mitochondria, no gene assigned. PMID 14598172.
- L-Carnitine + Docosa-7,10,13,16,19-All-Cis-Pentaenoyl Coenzyme A <-> CoA + 7Z,10Z,13Z,16Z,19Z-Docosapentaenoylcarnitine in the cytosol. Carnitine O-Palmitoyltransferase (EC 2.3.1.21), encoded by CPT1B or CPT1B or CPT1B or CPT1C or CPT1A or CPT1B.
- 7Z,10Z,13Z,16Z,19Z-Docosapentaenoylcarnitine [cytosol] <-> 7Z,10Z,13Z,16Z,19Z-Docosapentaenoylcarnitine [mitochondrion]. Transport into the Mitochondria (Carnitine), encoded by SLC25A20.
- Acetyl Coenzyme A + L-Carnitine <-> CoA + O-Acetylcarnitine in the cytosol. Carnitine O-Acetyltransferase (EC 2.3.1.7), encoded by CRAT. PMID 11257506, 7829107.
- L-Carnitine + (4Z,7Z,10Z,13Z,16Z)-Docosapentaenoyl Coenzyme A <-> CoA + 4Z,7Z,10Z,13Z,16Z-Docosapentaenoylcarnitine in the cytosol. Carnitine O-Palmitoyltransferase (EC 2.3.1.21), encoded by CPT1B or CPT1B or CPT1B or CPT1C or CPT1A or CPT1B.

Subsystem: Fatty acid oxidation